PLCB2: innate immunity interactions
Curated in InnateDB. Organism: Homo sapiens.

- PLCB2 physically interacts with MAP2K3 (physical interaction). two hybrid, PMID 12054652; anti tag coimmunoprecipitation, fibroblast, kidney, PMID 12054652
- PLCB2 physically interacts with MAP2K6 (physical interaction). flag tag coimmunoprecipitation, fibroblast, kidney, PMID 12054652
- PLCB2 physically interacts with MAPK14 (physical interaction). anti tag coimmunoprecipitation, fibroblast, kidney, PMID 12054652